# Acromesomelic dysplasia, Maroteaux type
KEGG disease H00470
Category: Congenital malformation

Acromesomelic dysplasia, Maroteaux type is an autosomal recessive skeletal dysplasia that affects postnatal skeletal growth. Affected individuals show marked short stature and limb shortening. Homozygous loss-of-function mutations in NPR2 have been identified.

Genes:
NPR2 (natriuretic peptide receptor 2)

Pathways:
cGMP-PKG signaling pathway (hsa04022)
Oxytocin signaling pathway (hsa04921)

Parent group:
Acromesomelic dysplasia

Classification:
Human diseases in ICD-11 classification > 20 Developmental anomalies > Multiple developmental anomalies or syndromes > LD24  Syndromes with skeletal anomalies as a major feature

Cross-references:
ICD-11: LD24.9
MeSH: C535661
OMIM: 602875

References:
Hume AN et al. Defective cellular trafficking of missense NPR-B mutants is the major mechanism underlying acromesomelic dysplasia-type Maroteaux. Hum Mol Genet 18:267-77 (2009) doi:10.1093/hmg/ddn354
Bartels CF et al. Mutations in the transmembrane natriuretic peptide receptor NPR-B impair skeletal growth and cause acromesomelic dysplasia, type Maroteaux. Am J Hum Genet 75:27-34 (2004) doi:10.1086/422013
Hachiya R et al. Intact kinase homology domain of natriuretic peptide receptor-B is essential for skeletal development. J Clin Endocrinol Metab 92:4009-14 (2007) doi:10.1210/jc.2007-1101
